Organism: Homo sapiens
Type: enzyme
Location: Multi-pass membrane protein (Potential); Endoplasmic reticulum membrane
General function: Carbohydrate transport and metabolism
Specific function: Transports glucose-6-phosphate from the cytoplasm to the lumen of the endoplasmic reticulum. Forms with glucose-6- phosphatase the complex responsible for glucose production through glycogenolysis and gluconeogenesis. Hence, it plays a central role in homeostatic regulation of blood glucose levels
Domains: MFS_1 (PF07690)

## Pathways
Fructose-1,6-diphosphatase deficiency (SMP00562); Glycogen Storage Disease Type 1A (GSD1A) or Von Gierke Disease (SMP00374); Glycogenosis, Type IA. Von gierke disease (SMP00581); Glycogenosis, Type IB (SMP00573); Glycogenosis, Type IC (SMP00574); Glycolysis / Gluconeogenesis (map00010); Oxidative phosphorylation (map00190); Phosphoenolpyruvate carboxykinase deficiency 1 (PEPCK1) (SMP00560); Triosephosphate isomerase (SMP00563)

## Associated metabolites
Glucose 6-phosphate

## Gene Ontology
Component: integral to membrane; intrinsic to membrane; membrane part; cell part
Function: transporter activity
Process: transmembrane transport; transport; establishment of localization

## References
PMID 15489334, PMID 9428641, PMID 9856496, PMID 10026167, PMID 10023055, PMID 10323254, PMID 11949931, PMID 9758626, PMID 9781688, PMID 10482962, PMID 10518030, PMID 9675154, PMID 10482875, PMID 11071391, PMID 10874322, PMID 10923042, PMID 10931421, PMID 12409273, PMID 15669677, PMID 15059622

Protein: Glucose-6-phosphate translocase (gene SLC37A4, UniProt O43826, HMDBP01890, locus 11q23.3); also called Glucose-5-phosphate transporter, Solute carrier family 37 member 4, TRG-19, Transformation-related gene 19 protein